Organism: Clostridium botulinum (strain Loch Maree / Type A3)

Sub-pathway: AMP from IMP
Step 1 of 2: Adenylosuccinate synthetase, gene purA (CLK_3100), UniProt B1KU85, EC 6.3.4.4
  IMP + L-aspartate + GTP = N(6)-(1,2-dicarboxyethyl)-AMP + GDP + phosphate + 2 H(+) [RHEA:15753]
  Cofactors: Mg(2+)
  Location: Cytoplasm
  Evidence for the pathway: by sequence model

Pathway: AMP biosynthesis via de novo pathway (purine metabolism) in Clostridium botulinum (strain Loch Maree / Type A3).
